Trapidil
Rattus norvegicus, Comparative Toxicogenomics Database, MeSH D014192

Interactions in context:
- Trapidil affects the reaction [PTH protein affects the expression of ACSL3 mRNA] (PMID 18635661)
- Trapidil affects the reaction [PTH protein affects the expression of CD24 mRNA] (PMID 18635661)
- Trapidil affects the reaction [PTH protein affects the expression of COL11A1 mRNA] (PMID 18635661)
- Trapidil affects the reaction [PTH protein affects the expression of DBP mRNA] (PMID 18635661)
- Trapidil affects the reaction [PTH protein affects the expression of ELN mRNA] (PMID 18635661)
- Trapidil affects the reaction [PTH protein affects the expression of IGHG mRNA] (PMID 18635661)
- Trapidil affects the reaction [PTH protein affects the expression of LOX mRNA] (PMID 18635661)
- Trapidil affects the reaction [PTH protein affects the expression of LOXL1 mRNA] (PMID 18635661)
- Trapidil affects the reaction [PTH protein affects the expression of MAF mRNA] (PMID 18635661)
- Trapidil affects the reaction [PTH protein affects the expression of MEGF6 mRNA] (PMID 18635661)
- Trapidil affects the reaction [PTH protein affects the expression of MMP14 mRNA] (PMID 18635661)
- Trapidil affects the reaction [PTH protein affects the expression of NSG1 mRNA] (PMID 18635661)
- Trapidil affects the reaction [PTH protein affects the expression of OMD mRNA] (PMID 18635661)
- Trapidil affects the reaction [PTH protein affects the expression of PLAGL1 mRNA] (PMID 18635661)
- Trapidil affects the reaction [PTH protein affects the expression of PLAT mRNA] (PMID 18635661)
- Trapidil affects the reaction [PTH protein affects the expression of SPARC mRNA] (PMID 18635661)
- Trapidil affects the reaction [PTH protein affects the expression of TESK1 mRNA] (PMID 18635661)
